Pathway figure: Atezolizumab-induced Autoimmune Diabetes in a Patient with Metastatic Breast Cancer: A Case Report
Paper: Atezolizumab-induced Autoimmune Diabetes in a Patient with Metastatic Breast Cancer: A Case Report. Robert Clontz, et al. Clin Pract Cases Emerg Med. 2021 May;5(2):190-193. PMC8143823, F1
Text mining of the figure suggests these Homo sapiens genes: HLA-C, PDCD1, RPL17, CD274

Caption: (A) Mechanism of anti-PD-L1, atezolizumab, on T-cell response to cancer cell. PD-L1 is expressed on cancer cells and inhibits T-cell activation when binding to the PD-1 receptor on T-cell surface. Anti-PD-1/PD-L1 treatment with atezolizumab leads to the inhibition of this inhibitory pathway and subsequent enhanced T-cell activity against tumor cells. (B) Mechanism of action of anti-PD-L1 agent on immune tolerance in the pancreas. PD-1/PD-L1 interaction between effector T cells and pancreatic insulin-secreting β cells inhibits T-cell activation against the pancreas. The anti-PD-L1 agent, atezolizumab, blocks the PD-1/PD-L1 interaction, leading to activation of self-reactive T cells and destruction of the pancreatic islet cells of Langerhans. This results in immunotherapy-induced autoimmune diabetes. Figures created with BioRender.com (Toronto, ON, Canada).MHC, major histocompatibility complex; TCR, T-cell receptor; PD-L1, programmed death – ligand 1; PD-1, programmed death – 1.
